Pathway figure: Schematic demonstrating the molecular mechanism of the antitumor effects of EM-2 on hepatocellular carcinoma cells
Paper: EM-2 inhibited autophagy and promoted G2/M phase arrest and apoptosis by activating the JNK pathway in hepatocellular carcinoma cells. Jie Yang, et al. Acta Pharmacol Sin. 2021 Jul;42(7):1139-1149. PMC8208995, F7
Possible Homo sapiens genes, matched automatically to the figure's text: ADRA1D, BANF1, MAPK8, MAPK9, MAPK10, CDKN1A, TCEAL1, NSG1, H3P16, CDK1, POLD1, CCNB1, CCNB2, CCNB3, WARS1

Caption: EM-2 activated the JNK and Caspase-9/3 signaling pathways to trigger apoptosis by blocking autophagic flux and inducing endoplasmic reticulum stress. Meanwhile, EM-2 promoted p21 expression and then inhibited cdc2/Cyclin B complex activity, causing G2/M phase arrest. JNK C-Jun N-terminal kinase, ER endoplasmic reticulum, Baf A1 Bafilomycin A1.
